microRNA: hsa-miR-1246
Species: Homo sapiens
Database: miRTarBase
Content: experimentally tested microRNA to target interactions; genes are those of the organism named

Repressed targets with strong evidence (9):
- GSK3B (glycogen synthase kinase 3 beta): Immunofluorescence, Luciferase reporter assay, qRT-PCR (site CUUGUAAAAUUAAUCCAUA, UUGGUUUCCUUUAUCCAUG); Luciferase reporter assay, Mass spectrometry, qRT-PCR, Western blotting (site GUCACUUGUAAAAUUAAUCCAUA); PMID 27639189, 33172926
- CFTR (CF transmembrane conductance regulator): Luciferase reporter assay, Western blotting, qRT-PCR; Luciferase reporter assay, Western blotting, Microarray, qRT-PCR, RNA-seq (site UAAAAUAUCACUUGUCAAUAAAAUCCAUACAUUUGUGUGAAAAUGCAGAA); PMID 33420548, 35216222
- AR (androgen receptor): Luciferase reporter assay, Microarray, qRT-PCR (site UACAUUGUAAAUGAAUAUUUGUAUCCAUG); PMID 34226586
- PRKAR1A (protein kinase cAMP-dependent type I regulatory subunit alpha): Luciferase reporter assay, qRT-PCR, Western blot; PMID 28159925
- NFIB (nuclear factor I B): qRT-PCR, Immunohistochemistry, Luciferase reporter assay (site CCCGAACC, CCAACC); PMID 25591821
- AXIN2 (axin 2): Immunofluorescence, Luciferase reporter assay, qRT-PCR (site UAGGGAUCUGAAAUCCAUA); Luciferase reporter assay, Western blotting, Microarray, qRT-PCR, RNA-seq (site UAUGACUUCCUAGGGAUCUGAAAUCCAUAAACUAAGAGAAACUGUGUAUA); PMID 27639189, 35216222
- DYRK1A (dual specificity tyrosine phosphorylation regulated kinase 1A): ChIP-seq, Flow, Microarray, qRT-PCR, Western blot; PMID 24861464
- FOXA2 (forkhead box A2): Luciferase reporter assay, Western blotting, qRT-PCR (site ACGCAAGGGAGAAGAAAUCCAUA); PMID 35589002
- SPRED2 (sprouty related EVH1 domain containing 2): Immunohistochemistry (IHC), Immunoprecipitaion (IP), Luciferase reporter assay, qRT-PCR, Western blotting (site CACUGCAGCAGCCACAUCCAUAC); PMID 31492150

Weak evidence from HITS-CLIP, PMID 19536157 (1):
PYGO1

Weak evidence from HITS-CLIP, PMID 23313552 (2):
PLAGL2 CREBRF

Weak evidence from HITS-CLIP, PMID 27418678 (2):
- ANXA4 (annexin A4)
- ZNF502 (zinc finger protein 502)

Weak evidence from PAR-CLIP, HITS-CLIP, PMID 21572407 (1):
- USP48 (ubiquitin specific peptidase 48)

Weak evidence from PAR-CLIP, PMID 20371350 (4):
- ZNF763 (zinc finger protein 763)
- AKR7A2 (aldo-keto reductase family 7 member A2)
- CBX3 (chromobox 3)
- MATCAP2 (microtubule associated tyrosine carboxypeptidase 2)

Weak evidence from PAR-CLIP, PMID 21572407 (3):
GDE1, MED4, PTPRD

Weak evidence from PAR-CLIP, PMID 22012620 (7):
- BRI3BP (BRI3 binding protein)
- TAOK1 (TAO kinase 1)
- ARHGAP15 (Rho GTPase activating protein 15)
- RORA (RAR related orphan receptor A)
- GPATCH11 (G-patch domain containing 11)
- HTR7 (5-hydroxytryptamine receptor 7)
- RRP8 (ribosomal RNA processing 8)

Weak evidence from PAR-CLIP, PMID 22100165 (2):
ZNF480 MSH3

Weak evidence from PAR-CLIP, PMID 23446348 (4):
- SHOX2 (SHOX homeobox 2)
- CRADD (CARD and death domain containing adaptor protein)
- ADCY9 (adenylate cyclase 9)
- PIM1 (Pim-1 proto-oncogene, serine/threonine kinase)

Weak evidence from PAR-CLIP, PMID 23592263 (7):
CALM2 CEP162 CHD7 CKS2 LMNB2 TMBIM4 ZNF85

Weak evidence from PAR-CLIP, PMID 24398324 (4):
CTC1, DGS2, SKIL, SRRT

Weak evidence from PAR-CLIP, PMID 26701625 (1):
MPP2

Weak evidence from PAR-CLIP, PMID 27292025 (1):
TAPBP
